Curated chemical-gene interactions, Comparative Toxicogenomics Database
Organism: organism not stated

The compound affects the activity of protein:
- PPARA, PPARG (PMID 16168052)

The compound results in increased activity of protein:
- PPARA, PPARG (PMID 16506266)

Interactions in context:
- the compound binds to and results in increased activity of PPARA protein (PMID 17132713, 17178691, 21515302)
- the compound binds to and results in increased activity of PPARG protein (PMID 17132713, 21515302)

Compound: muraglitazar (MeSH C500085)
